Adenylate kinase 8 (gene AK8, UniProt Q96MA6, HMDBP11799, locus 9q34.13)

Organism: Homo sapiens
EC: 2.7.4.3, 2.7.4.6
Specific function: Adenylate kinase. Has highest activity toward AMP, and weaker activity toward dAMP, CMP and dCMP.

Reactions:
Adenosine triphosphate + Adenosine monophosphate = ADP (experimental data)

Associated metabolites:
Adenosine triphosphate; Adenosine monophosphate; ADP

Gene Ontology:
Cellular component: cytosol
Molecular function: ATP binding; adenylate kinase activity; cytidylate kinase activity